Reaction: phosphatidylcholine(1+) (MNXM726687) + H2O (WATER) = R total 2 position (MNXM739609) + Lysopc A C26:1 (Delta 5) (MNXM744819)
Not balanced or not checked.
Compounds:
- phosphatidylcholine(1+) (MNXM726687; chebi:49183), C10H19NO8P*2, charge 1, SMILES [*]C(=O)OCC(COP(=O)(O)OCC[N+](C)(C)C)OC([*])=O
- H2O (WATER; mnx:WATER), H2O, charge 0, SMILES [H]O[H]
- R total 2 position (MNXM739609; biggM:Rtotal2), CO2*, charge -1, SMILES [*]C(=O)[O-]
- Lysopc A C26:1 (Delta 5) (MNXM744819; biggM:pcholn261_hs), C34H69NO7P, charge 1, SMILES CCCCCCCCCCCCCCCCCCCC/C=C/CCCC(=O)OCC(O)COP(=O)(O)OCC[N+](C)(C)C

The same reaction in each source database:
- BiGG: H+ + R total 2 position + Lysopc A C26:1 (Delta 5) = H2O H2O + Phosphatidylcholine (homo sapiens)

Names: Formation of Lysopc A C26:1 (Delta 5) by Phospholipase A2

Source identifiers: BiGG PCHOLN261_HSPLA2
MetaNetX MNXR160418
